MNXR170533: S-adenosyl-L-methionine:norbaeocystin N-methyltransferase

Reaction: norbaeocystin (MNXM1100541) + S-adenosyl-L-methionine (MNXM1363767) = baeocystin (MNXM1100956) + S-adenosyl-L-homocysteine (MNXM1102167) + H(+) (MNXM1)
Mass and charge balanced.
Compounds:
- norbaeocystin (MNXM1100541; chebi:139070), C10H12N2O4P, charge -1, SMILES [NH3+]CCC1=CNC2=CC=CC(OP(=O)([O-])[O-])=C12
- S-adenosyl-L-methionine (MNXM1363767; chebi:59789), C15H23N6O5S, charge 1, SMILES C[S+](CC[C@H]([NH3+])C(=O)[O-])C[C@H]1O[C@@H](N2C=NC3=C2N=CN=C3N)[C@H](O)[C@@H]1O
- baeocystin (MNXM1100956; chebi:139071), C11H14N2O4P, charge -1, SMILES C[NH2+]CCC1=CNC2=CC=CC(OP(=O)([O-])[O-])=C12
- S-adenosyl-L-homocysteine (MNXM1102167; chebi:57856), C14H20N6O5S, charge 0, SMILES NC1=NC=NC2=C1N=CN2[C@@H]1O[C@H](CSCC[C@H]([NH3+])C(=O)[O-])[C@@H](O)[C@H]1O
- H(+) (MNXM1; mnx:PROTON), H, charge 1, SMILES [H+]
EC numbers: 2.1.1.345 (psilocybin synthase)

The same reaction in each source database:
- KEGG R11935 (S-adenosyl-L-methionine:norbaeocystin N-methyltransferase): S-Adenosyl-L-methionine + Norbaeocystin <=> S-Adenosyl-L-homocysteine + Baeocystin
- MetaCyc RXN-19091: S-adenosyl-L-methionine + norbaeocystin => S-adenosyl-L-homocysteine + baeocystin + H+
- Rhea 55572: norbaeocystin + S-adenosyl-L-methionine = baeocystin + S-adenosyl-L-homocysteine + H(+)
- ModelSEED rxn48211: S-Adenosyl-L-methionine + 4-hydoxytryptamine 4-phosphate = S-Adenosyl-homocysteine + H+ + 4-hydroxy-N-methyltryptamine 4-phosphate
